Pathway: IMP biosynthesis via de novo pathway
Organism: Streptococcus agalactiae serotype III (strain NEM316)

Class: Purine metabolism

Sub-pathway: 5-amino-1-(5-phospho-D-ribosyl)imidazole from N(2)-formyl-N(1)-(5-phospho-D-ribosyl)glycinamide
Step 2 of 2: Phosphoribosylformylglycinamidine cyclo-ligase, gene purM (gbs0026), UniProt Q8E7W9, EC 6.3.3.1
  2-formamido-N(1)-(5-O-phospho-beta-D-ribosyl)acetamidine + ATP = 5-amino-1-(5-phospho-beta-D-ribosyl)imidazole + ADP + phosphate + H(+) [RHEA:23032]
  Location: Cytoplasm
  Evidence for the pathway: by sequence model

Sub-pathway: 5-amino-1-(5-phospho-D-ribosyl)imidazole-4-carboxamide from 5-amino-1-(5-phospho-D-ribosyl)imidazole-4-carboxylate
Step 1 of 2: Phosphoribosylaminoimidazole-succinocarboxamide synthase, gene purC (gbs0023), UniProt Q8E7X2, EC 6.3.2.6
  5-amino-1-(5-phospho-D-ribosyl)imidazole-4-carboxylate + L-aspartate + ATP = (2S)-2-[5-amino-1-(5-phospho-beta-D-ribosyl)imidazole-4-carboxamido]succinate + ADP + phosphate + 2 H(+) [RHEA:22628]
  Evidence for the pathway: by sequence model

Sub-pathway: 5-formamido-1-(5-phospho-D-ribosyl)imidazole-4-carboxamide from 5-amino-1-(5-phospho-D-ribosyl)imidazole-4-carboxamide (10-formyl THF route)
Step 1 of 1: Bifunctional purine biosynthesis protein PurH, gene purH (gbs0029), UniProt P67545, EC 2.1.2.3, 3.5.4.10
  (6R)-10-formyltetrahydrofolate + 5-amino-1-(5-phospho-beta-D-ribosyl)imidazole-4-carboxamide = 5-formamido-1-(5-phospho-D-ribosyl)imidazole-4-carboxamide + (6S)-5,6,7,8-tetrahydrofolate [RHEA:22192]
  IMP + H2O = 5-formamido-1-(5-phospho-D-ribosyl)imidazole-4-carboxamide [RHEA:18445]
  Evidence for the pathway: by sequence model

Sub-pathway: IMP from 5-formamido-1-(5-phospho-D-ribosyl)imidazole-4-carboxamide
Step 1 of 1: Bifunctional purine biosynthesis protein PurH, gene purH (gbs0029), UniProt P67545, EC 2.1.2.3, 3.5.4.10
  (6R)-10-formyltetrahydrofolate + 5-amino-1-(5-phospho-beta-D-ribosyl)imidazole-4-carboxamide = 5-formamido-1-(5-phospho-D-ribosyl)imidazole-4-carboxamide + (6S)-5,6,7,8-tetrahydrofolate [RHEA:22192]
  IMP + H2O = 5-formamido-1-(5-phospho-D-ribosyl)imidazole-4-carboxamide [RHEA:18445]
  Evidence for the pathway: by sequence model
